Complex: ADRB2-Oprk1 complex
Organism: Mammalia
Source: CORUM 5.0

Subunits:
1. ADRB2
2. Oprk1